Candidate Homo sapiens genes, from OCR of the figure and alias matching: ATG13, FSIP1, ULK1, APC, TSC2, TSC1, MTOR, NANOG, CCND1, CDK4, CDK6

Caption: Schematic illustration of the mechanisms by which FSIP1 induces (A) cancer cell autophagy, chemoresistance, proliferation, and migration; and (B) the potential influence of FSIP1 on the sensitivity of TNBC cells to CDK4/6 inhibitors, possibly through modulation of the Nanog/CCND1/CDK4/6 pathway
Paper: The FSIP Family: Roles in Health and Cancer. Zhan Zhang, et al. Cancers (Basel). 2025 Oct;17(19). PMC12523343, F1
Pathway figure: FSIP Family: Roles in Health and Cancer
